Malonyl-CoA biosynthesis in Rhizobium etli (strain CIAT 652)

Class: Lipid metabolism

Sub-pathway: malonyl-CoA from acetyl-CoA
Step 1 of 1: Acetyl-coenzyme A carboxylase carboxyl transferase subunit alpha, gene accA (RHECIAT_CH0004099), UniProt B3PPF4, EC 2.1.3.15
  N(6)-carboxybiotinyl-L-lysyl-[protein] + acetyl-CoA = N(6)-biotinyl-L-lysyl-[protein] + malonyl-CoA [RHEA:54728]
  Location: Cytoplasm
  Function: Component of the acetyl coenzyme A carboxylase (ACC) complex. First, biotin carboxylase catalyzes the carboxylation of biotin on its carrier protein (BCCP) and then the CO(2) group is transferred by the carboxyltransferase to acetyl-CoA to form malonyl-CoA.
  Evidence for the pathway: by sequence model
Step 1 of 1: Acetyl-coenzyme A carboxylase carboxyl transferase subunit beta, gene accD (RHECIAT_CH0000024), UniProt B3PVV4, EC 2.1.3.15
  N(6)-carboxybiotinyl-L-lysyl-[protein] + acetyl-CoA = N(6)-biotinyl-L-lysyl-[protein] + malonyl-CoA [RHEA:54728]
  Location: Cytoplasm
  Evidence for the pathway: by sequence model
